Biotransformation rule bt0022: Halomethyl derivative -> 1-Methylalcohol derivative (EAWAG-BBD)

Dihalomethyl derivative -> 1-Halo-1-methylalcohol derivative
Aerobic Likelihood: Neutral
EAWAG-BBD Reaction(s):
- Alachlor (CCc1cccc(CC)c1N(COC)C(=O)CCl) + H2O => 2-Hydroxy-2',6'-diethyl-N-acetanilide (CCc1cccc(CC)c1N(COC)C(=O)CO) + HCl; catalysed by no enzyme named; reference: Duraes Sette L, Mendonca Alves Da Costa LA, Marsaioli AJ, Manfio GP. Appl Microbiol Biotechnol (2004) 64(5): 712-7.
- 1-Chloro-2,2-bis(4'-chlorophenyl)ethane (DDMS) (ClCC(c1ccc(Cl)cc1)c1ccc(Cl)cc1) + OH- => 2,2-bis(4'-Chlorophenyl)ethanol (DDOH) (OCC(c1ccc(Cl)cc1)c1ccc(Cl)cc1) + Cl-; catalysed by DDMS dehalogenase (EC 3.8.1.-); reference: Wedemeyer G. Appl Microbiol (1967) 15(3): 569-74.
- Chloroacetate ([O-]C(=O)CCl) + H2O => Glycolate + HCl; catalysed by haloacetate dehalogenase (EC 3.8.1.3); reference: Janssen DB, Scheper A, Dijkhuizen L, Witholt B. Appl Environ Microbiol (1985) 49(3): 673-7.
- Chloroacetate ([O-]C(=O)CCl) + H2O => Glycolate + HCl; catalysed by 2-haloacid dehalogenase (EC 3.8.1.2); reference: Hisano T, Hata Y, Fujii T, Liu JQ, Kurihara T, Esaki N, Soda K. J Biol Chem (1996) 271(34): 20322-30.
- Dichloroacetate + H2O => Glyoxylate ([O-]C(=O)C=O) + 2HCl; catalysed by dichloroacetate halidohydrolase (EC 3.8.1.-); reference: Weightman AJ, Weightman AL, Slater JH. Appl Environ Microbiol (1985) 49(6): 1494-501.
- 1,2-Dichloroethane (ClCCCl) + H2O => 2-Chloroethanol + HCl; catalysed by haloalkane dehalogenase (EC 3.8.1.5); reference: Verschueren KH, Seljee F, Rozeboom HJ, Kalk KH, Dijkstra BW. Nature (1993) 363(6431): 693-8.
- cis-1,3-Dichloropropene (ClC\C=C/Cl) + H2O => cis-3-Chloro-2-propene-1-ol (OC\C=C/Cl) + HCl; catalysed by haloalkane dehalogenase (EC 3.8.1.5); reference: Poelarends GJ, Wilkens M, Larkin MJ, van Elsas JD, Janssen DB. Appl Environ Microbiol (1998) 64(8): 2931-6.
- trans-1,3-Dichloropropene (ClC\C=C\Cl) + H2O => trans-3-Chloro-2-propene-1-ol (OC\C=C\Cl) + HCl; catalysed by haloalkane dehalogenase (EC 3.8.1.5); reference: Poelarends GJ, Wilkens M, Larkin MJ, van Elsas JD, Janssen DB. Appl Environ Microbiol (1998) 64(8): 2931-6.
- Fluoroacetate ([O-]C(=O)CF) + H2O => Glycolate + H+ + F-; catalysed by haloacetate dehalogenase (EC 3.8.1.3); reference: Liu JQ, Kurihara T, Ichiyama S, Miyagi M, Tsunasawa S, Kawasaki H, Soda K, Esaki N. J Biol Chem (1998) 273(47): 30897-902.
- 1,2,3-Tribromopropane (BrCC(Br)CBr) + H2O => 2,3-Dibromo-1-propanol (OCC(Br)CBr) + HBr; catalysed by haloalkane dehalogenase (EC 3.8.1.5); reference: Newman J, Peat TS, Richard R, Kan L, Swanson PE, Affholter JA, Holmes IH, Schindler JF, Unkefer CJ, Terwilliger TC. Biochemistry (1999) 38(49): 16105-14.
Comments:
Hydrolytic dehalogenation of aliphatic halomethyl and dihalomethyl derivatives.
Similarities:
bt0029: organoHalide --> RH
bt0330: 1-halo or 1-pseudohalo-s-Triazine --> 1-hydroxy-s-Triazine
bt0359: 4-Halophenol derivative --> Hydroquinone derivative
bt0432: Phosphonofluoridate derivative --> Phosphonate derivative
Enzymes whose known reactions match this rule in silico (enviLink): DDMS dehalogenase (EC 3.8.1.-); (S)-2-haloacid dehalogenase (EC 3.8.1.2); haloacetate dehalogenase (EC 3.8.1.3); haloalkane dehalogenase (EC 3.8.1.5).